Reaction: L-threonine acetaldehyde-lyase (glycine-forming)
KEGG reaction R00751

## Equation
L-Threonine <=> Glycine + Acetaldehyde

## Compounds
- Glycine (C00037, C2H5NO2)
- Acetaldehyde (C00084, C2H4O)
- L-Threonine (C00188, C4H9NO3)

## Substrate-product pairs
- Glycine / L-Threonine (RC00312)
- Acetaldehyde / L-Threonine (RC00372)

## Pathways
- Glycine, serine and threonine metabolism (map00260)
- Metabolic pathways (map01100)
- Biosynthesis of secondary metabolites (map01110)
- Microbial metabolism in diverse environments (map01120)
- Biosynthesis of amino acids (map01230)

## Enzymes
- low-specificity L-threonine aldolase (EC 4.1.2.48)
- L-threonine aldolase (EC 4.1.2.5)

## Orthologs
- threonine aldolase (ltaE, THA, K01620): budding yeast GLY1; Arabidopsis THA1, THA2; E. coli ltaE

## Cross-references
- RHEA: 19628
